Nystatin biosynthetic gene cluster (DoBISCUIT)

Organism: Streptomyces noursei ATCC 11455; strain ATCC 11455 (=NBRC 15452)

Genes, in cluster order
- nysF (Nysta_00010, AF263912 783-46, -): putative phosphopantetheinyl transferase. 1.4 Other
- nysG (Nysta_00020, AF263912 2684-867, -): ABC transporter ATP-binding/permease protein. 4.3 transport
  note: putative transporter (ABC family)
  PMID 10873841: Biosynthesis of the polyene antifungal antibiotic nystatin in Streptomyces noursei ATCC 11455: analysis of the gene cluster and deduction of the biosynthetic pathway. (Chem Biol. , 2000) PMID 16251298: Nystatin biosynthesis and transport: nysH and nysG genes encoding a putative ABC transporter system in Streptomyces noursei ATCC 11455 are required for efficient conversion of 10-deoxynystatin to nystatin. (Antimicrob Agents Chemother. , 2005) Curator's comment: [PMID: 10873841](2000) Nystatin(nys) biosynthetic gene clusterの報告。 nysG: ABC transporter @efflux of nystatin NysH and NysGはABC familyのtransporterに高い類似性あり。 ゆえに nystatinのATP-dependent effluxに関与しているのかも。 --- [PMID: 16251298](2005) nysG, nysHを不活化してもnystatinは細胞外へ運ばれるので、他にも代替的なtransporterがあるようだ。不活化すると10-deoxynystatinの産生量が増えるので、C-10 hydroxylation(NysL)の効率に関係がある。ATPase inhibitor sodium o-vanadateを使った実験で産生量が減少する。domainについても検討し、明らかにtype III ABC transportersに属するといっている。
- nysH (Nysta_00030, AF263912 4416-2662, -): ABC transporter ATP-binding/permease protein. 4.3 transport
  note: putative transporter (ABC family)
  PMID 10873841: Biosynthesis of the polyene antifungal antibiotic nystatin in Streptomyces noursei ATCC 11455: analysis of the gene cluster and deduction of the biosynthetic pathway. (Chem Biol. , 2000) PMID 16251298: Nystatin biosynthesis and transport: nysH and nysG genes encoding a putative ABC transporter system in Streptomyces noursei ATCC 11455 are required for efficient conversion of 10-deoxynystatin to nystatin. (Antimicrob Agents Chemother. , 2005) Curator's comment: [PMID: 10873841](2000) Nystatin(nys) biosynthetic gene clusterの報告。 nysH: ABC transporter @efflux of nystatin NysH and NysGはABC familyのtransporterに高い類似性あり。 ゆえにnystatinのATP-dependent effluxに関与しているのかも。 --- [PMID: 16251298](2005) nysG, nysHを不活化してもnystatinは細胞外へ運ばれるので、他にも代替的なtransporterがあるようだ。不活化すると10- deoxynystatinの産生量が増えるので、C-10 hydroxylation(NysL)の効率に関係がある。ATPase inhibitor sodium o-vanadateを使った実験で産生量が減少する。domainについても検討し、明らかにtype III ABC transportersに属するといっている。
- nysDIII gmd (Nysta_00040, AF263912 4714-5748, +): GDP-mannose 4,6-dehydratase GDP-D-mannose dehydratase. mycosamine; 2.3 modification addition of sugar moiety; EC 4.2.1.47
  note: putative dGDP-mannose-4,6-dehydratase
  PMID 10873841: Biosynthesis of the polyene antifungal antibiotic nystatin in Streptomyces noursei ATCC 11455: analysis of the gene cluster and deduction of the biosynthetic pathway. (Chem Biol. , 2000) PMID 17905880: Analysis of the mycosamine biosynthesis and attachment genes in the nystatin biosynthetic gene cluster of Streptomyces noursei ATCC 11455. (Appl Environ Microbiol. , 2007) Curator's comment: [PMID: 10873841](2000) Nystatin(nys) biosynthetic gene clusterの報告。 nysDIII: GDP-mannose-4,6-dehydratase @mycosamine biosynthesis --- [PMID: 17905880](2007) NysDIIIがGDP-mannose→GDP-4-keto-6-deoxy-D-mannoseへ変換することを反応産物のHPLCで確認している。 Related Reference ACC Q6T1X7 PmId PMID 11096116: Identification of two GDP-6-deoxy-D-lyxo-4-hexulose reductases synthesizing GDP-D-rhamnose in Aneurinibacillus thermoaerophilus L420-91T. (J Biol Chem. , 2001) Curator's comment: 21st(Q6T1X7) 59%, 1e-110 Aneurinibacillus thermoaerophilus_gmd GDP-mannose 4,6-dehydratase(EC 4.2.1.47) GDP-d-mannose dehydratase (Gmd) converted GDP-d-mannose to GDP-6-deoxy-d-lyxo-4-hexulose, with NADP+ as cofactor. Gmd and Rmd (GDP-6-deoxy-d-lyxo-4-hexulose reductase) required for biosynthesis of the nucleotide-activated precursor GDP-d-rhamnose. ACC P93031 PmId PMID 9050909: The MUR1 gene of Arabidopsis thaliana encodes an isoform of GDP-D-mannose-4,6-dehydratase, catalyzing the first step in the de novo synthesis of GDP-L-fucose. (Proc Natl Acad Sci U S A. , 1997) PMID 12881408: Interaction of GDP-4-keto-6-deoxymannose-3,
- nysI (Nysta_00050, AF263912 5930-34363, +): polyketide synthase. 1.1 PKS
  note: polyketide synthase
  modules and substrates: 9 malonyl-CoA; 10 malonyl-CoA; 11 methylmalonyl-CoA; 12 malonyl-CoA; 13 malonyl-CoA; 14 malonyl-CoA; dh; dh; dh; dh; dh
  domain order (lower case is inactive): KS - AT - DH - KR - ACP - KS - AT - KR - ACP - KS - AT - KR - ACP - KS - AT - KR - ACP - KS - AT - kr - ACP - KS - AT - KR - ACP
  PMID 10873841: Biosynthesis of the polyene antifungal antibiotic nystatin in Streptomyces noursei ATCC 11455: analysis of the gene cluster and deduction of the biosynthetic pathway. (Chem Biol. , 2000) Curator's comment: Nystatin(nys) biosynthetic gene clusterの報告。 nysI: Type I PKS @Nystatin PKS(modules 9-14) nystatinのsix-membered ketalic ring(C13-17)に関連する部分を伸長する。
- nysJ (Nysta_00060, AF263912 34384-50691, +): polyketide synthase. 1.1 PKS
  note: polyketide synthase
  modules and substrates: 15 malonyl-CoA; 16 malonyl-CoA; 17 malonyl-CoA; dh
  domain order (lower case is inactive): KS - AT - DH - ER - KR - ACP - KS - AT - KR - ACP - KS - AT - dh - KR - ACP
  PMID 10873841: Biosynthesis of the polyene antifungal antibiotic nystatin in Streptomyces noursei ATCC 11455: analysis of the gene cluster and deduction of the biosynthetic pathway. (Chem Biol. , 2000) PMID 21764946: New nystatin-related antifungal polyene macrolides with altered polyol region generated via biosynthetic engineering of Streptomyces noursei. (Appl Environ Microbiol. , 2011) Curator's comment: [PMID: 10873841](2000) Nystatin(nys) biosynthetic gene clusterの報告。 nysJ: Type I PKS @Nystatin PKS(modules 15-17) module16 DH domainはactive siteを含んだlarge deletion, module17 DH domainはactive site H(X3)G(X4)Pのconserved histidine→tyrosine によってinactiveとなっている。 --- [PMID:21764946](2011) nystatin PKSのmodule 15のDH domain(DH15)の不活化によってC-9にOH基が導入されると、P450 monooxygenase NysLによるC-10 hydroxylationがブロックされる。 DH15不活化のある株での産物はOH基がC-10からC-9へ再配置され、抗真菌活性、溶血作用ともに大幅に減少する。
- nysK (Nysta_00070, AF263912 50747-56947, +): polyketide synthase. 1.1 PKS
  note: polyketide synthase/thioesterase; contains a C-terminal thioesterase domain
  modules and substrates: 18 malonyl-CoA
  domain order (lower case is inactive): KS - AT - dh - KR - ACP - TE
  PMID 10873841: Biosynthesis of the polyene antifungal antibiotic nystatin in Streptomyces noursei ATCC 11455: analysis of the gene cluster and deduction of the biosynthetic pathway. (Chem Biol. , 2000) Curator's comment: Nystatin(nys) biosynthetic gene clusterの報告。 nysK: Type I PKS @Nystatin PKS(modules 18+TE) module18はintact DH domainを持つが、DH domainの活性はlast condensation stepに必要ではない。 TE domainは最後の伸長unitの縮合と、PKS complexからのmature nystatin polyketide chain放出に関与。
- nysL (Nysta_00080, AF263912 57095-58279, +): cytochrome P450. C-10 hydroxylate; 3.3 modification reduction
  note: P450 monooxygenase
  PMID 10873841: Biosynthesis of the polyene antifungal antibiotic nystatin in Streptomyces noursei ATCC 11455: analysis of the gene cluster and deduction of the biosynthetic pathway. (Chem Biol. , 2000) PMID 16597951: Characterization of the P450 monooxygenase NysL, responsible for C-10 hydroxylation during biosynthesis of the polyene macrolide antibiotic nystatin in Streptomyces noursei. (Appl Environ Microbiol. , 2006) Curator's comment: [PMID: 10873841](2000) Nystatin(nys) biosynthetic gene clusterの報告。 nysL: P450 monooxygenase @hydroxylation at C-10 --- [PMID: 16597951](2006) nysL geneが遺伝子置換によって不活化されてできたmutantは、10-deoxynystatinを産生(抗真菌作用は保たれている)。E.coliでnysLを発現させて10-deoxynystatinとの酵素活性測定。この結果から、NysLはposition C-10において10-deoxynystatinのpost-polyketide synthase modificationを担うhydroxylaseであるとわかった。
- nysM (Nysta_00090, AF263912 58572-58378, -): putative ferredoxin. 4.5 electron carrier
  note: ferredoxin
  PMID 10873841: Biosynthesis of the polyene antifungal antibiotic nystatin in Streptomyces noursei ATCC 11455: analysis of the gene cluster and deduction of the biosynthetic pathway. (Chem Biol. , 2000) Curator's comment: [PMID: 10873841](2000) Nystatin(nys) biosynthetic gene clusterの報告。 nysM: ferredoxin @electron transfer in P450 system nysMは明らかにferredoxinをコードし、たぶんCYP450の一部または両方を構成し、electoron donorとして役立つ。 Related Reference ACC P18324 PmId PMID 1846297: Ferredoxins from two sulfonylurea herbicide monooxygenase systems in Streptomyces griseolus. (Biochemistry. , 1991) Curator's comment: 23rd(P18324) 58%, 5e-09 Streptomyces griseolus_suaB Ferredoxin-1 metal-ion binding site保存あり sulfonylurea herbicideが誘発されたStreptomyces griseolusの可溶性タンパク質フラクションより、Fd-1 と Fd-2の二種類のフェレドキシンを精製し、どちらも、aerobic mixture of NADPH、spinach ferredoxin:NADP oxidoreductase、精製したcytochrome P-450SU1とherbicide基質にsulfonylurea monooxygenase活性を復元できることが示されている。また、cytochromes P-450, P-450SU1 (CYP105A1) と P-450SU2 (CYP105B1)は、それぞれFd-1 と Fd-2の近傍に位置していることが示されている。
- nysN (Nysta_00100, AF263912 59833-58637, -): cytochrome P450. C-16 carboxy group formation; 3.3 modification reduction
  note: P450 monooxygenase
  PMID 10873841: Biosynthesis of the polyene antifungal antibiotic nystatin in Streptomyces noursei ATCC 11455: analysis of the gene cluster and deduction of the biosynthetic pathway. (Chem Biol. , 2000) PMID 21764946: New nystatin-related antifungal polyene macrolides with altered polyol region generated via biosynthetic engineering of Streptomyces noursei. (Appl Environ Microbiol. , 2011) Curator's comment: [PMID: 10873841](2000) Nystatin(nys) biosynthetic gene clusterの報告。 nysN: P450 monooxygenase @oxidation at methyl group ac C-16 nysL and nysN genesはP450 monooxygenasesをコードする。 これらのproductはnystatin polyketide moietyのC10 hydroxylationか、C16 methyl基のoxidationを担う。 -- [PMID:21764946](2011) 遺伝子操作による新規化合物の抗真菌活性、溶血作用を調査。 NysN不活化のあるmutantsではC-16がメチル基のまま。
- nysDII (Nysta_00110, AF263912 60888-59830, -): putative GDP-3-keto-6-deoxy-D-mannose C-3 aminotransferase. mycosamine; 2.3 modification addition of sugar moiety; EC 2.6.1.-
  note: putative aminotransferase
  PMID 10873841: Biosynthesis of the polyene antifungal antibiotic nystatin in Streptomyces noursei ATCC 11455: analysis of the gene cluster and deduction of the biosynthetic pathway. (Chem Biol. , 2000) PMID 17905880: Analysis of the mycosamine biosynthesis and attachment genes in the nystatin biosynthetic gene cluster of Streptomyces noursei ATCC 11455. (Appl Environ Microbiol. , 2007) Curator's comment: [PMID: 10873841](2000) Nystatin(nys) biosynthetic gene clusterの報告。 nysDII: aminotransferase @mycosamine biosynthesis --- [PMID: 17905880](2007) 3-aminoTFが提唱されているが、実験的にもうひとつはっきりしない。 amino基のないsugarの付いたnystatinは、NysDI_glycosylTFの基質特異性が厳しいため発生しないらしく、nysDII不活化、相補など実験しても結果が機能を特定するに至らない。 Related Reference ACC Q93NX0 NITE Amph_00130 PmId PMID 16079135: Biosynthesis of amphotericin derivatives lacking exocyclic carboxyl groups. (J Biol Chem. , 2005) Curator's comment: 2nd(Q93NX0) 90%, 0.0 Streptomyces nodosus_amphDII sugar aminotransferase amphDII geneがStreptomyces nodosusで削除されたとき、amphotericin aglyconeにC3でamino基を持たない(代わりにOH基を持つ)neutral deoxyhexoseの付着を招いた。 ACC Q6W5Q8 NITE FR008_00080 PmId PMID 14652074: Organizational and mutational analysis of a complete FR-008/candicidin gene cluster encoding a structurally related polyene complex. (Chem Biol. , 2003) Curator's comment: 4th(Q6W5Q8) 80%, 1e-161 Streptomyces sp. FR-008_fscMII GDP-3-keto-6-deoxy-mannose 3-aminotransferase fscMII破壊mutantではsugar moietyを持たないFR-008 aglyconesが主に産生された。 そして低レベルではあるが、3-keto-6-deoxy-D-mannoseをsugar moietyとするものも得
- nysDI (Nysta_00120, AF263912 62429-60909, -): GDP-mycosamine glycosyltransferase. mycosamine; 2.3 modification addition of sugar moiety
  note: putative glycosyltransferase
  PMID 10873841: Biosynthesis of the polyene antifungal antibiotic nystatin in Streptomyces noursei ATCC 11455: analysis of the gene cluster and deduction of the biosynthetic pathway. (Chem Biol. , 2000) PMID 17905880: Analysis of the mycosamine biosynthesis and attachment genes in the nystatin biosynthetic gene cluster of Streptomyces noursei ATCC 11455. (Appl Environ Microbiol. , 2007) PMID 18798210: The in vitro characterization of polyene glycosyltransferases AmphDI and NysDI. (Chembiochem. , 2008) PMID 23324745: In vivo investigation of the substrate recognition capability and activity affecting amino acid residues of glycosyltransferase FscMI in the biosynthesis of candicidin. (Mol Biosyst. , 2013) Curator's comment: [PMID: 10873841](2000) Nystatin(nys) biosynthetic gene clusterの報告。 nysDI : glycosyltransferase @attachment of mycosamine --- [PMID: 17905880](2007) nysDII 不活化実験をしてもamino基のないsugarの付いたnystatinが検出されないのは、NysDI_glycosyltransferaseの基質特異性が厳しいためだとしている。 --- [PMID: 18798210](2008) AmphDI and NysDI の過剰発現、精製、vitroでの特徴づけ。 aglycon構造へはいくらか寛容だが、糖に対しては厳密な特異性を持つ。 --- [PMID: 23324745](2013) abstract: putative glycosyltransferase(GT)をコードするfscMI のmutant株で、amphDI, nysDI, pimKなどの相同なGT genesは、candicidin aglycone → candicidin/FR-008-III への変換を触媒できる。 また、PKSのDH11 domainの不活化でpolyketide骨格が変化してもmycosamineを持つ新規polyene派生体が導かれ、これらpolyene GTsの基質特異性がゆるいことが確認された。
- nysA (Nysta_00130, AF263912 62659-66759, +): polyketide synthase. 1.1 PKS
  note: polyketide synthase; contains KS domain with Cys->Ser substitution in the active site
  modules and substrates: 0 acetyl-CoA
  domain order (lower case is inactive): KS - AT - dh - ACP
  PMID 10873841: Biosynthesis of the polyene antifungal antibiotic nystatin in Streptomyces noursei ATCC 11455: analysis of the gene cluster and deduction of the biosynthetic pathway. (Chem Biol. , 2000) PMID 21821762: Initiation of polyene macrolide biosynthesis: interplay between polyketide synthase domains and modules as revealed via domain swapping, mutagenesis, and heterologous complementation. (Appl Environ Microbiol. , 2011) Curator's comment: [PMID: 10873841](2000) Nystatin(nys) biosynthetic gene clusterの報告。 nysA: Type I PKS @Nystatin PKS(loading module) active siteがCys→Ser置換されている。 -- [PMID:21821762](2011) NysAのKS-like domainのactive siteの残基はAT0 domainの機能に影響せず、KSQ domainとは異なる。 AT0 domainの基質特異性はゆるい。
- nysB (Nysta_00140, AF263912 66805-76383, +): polyketide synthase. 1.1 PKS
  note: polyketide synthase
  modules and substrates: 1 methylmalonyl-CoA; 2 methylmalonyl-CoA; not conserved YASHS(S->G); dh; dh
  domain order (lower case is inactive): KS - AT - KR - ACP - KS - AT - KR - ACP
  PMID 10873841: Biosynthesis of the polyene antifungal antibiotic nystatin in Streptomyces noursei ATCC 11455: analysis of the gene cluster and deduction of the biosynthetic pathway. (Chem Biol. , 2000) PMID 23659177: Stereochemistry of reductions catalyzed by methyl-epimerizing ketoreductase domains of polyketide synthases. (J Am Chem Soc. , 2013) PMID 24161343: Coupled methyl group epimerization and reduction by polyketide synthase ketoreductase domains. Ketoreductase-catalyzed equilibrium isotope exchange. (J Am Chem Soc. , 2013) Curator's comment: [PMID: 10873841](2000) Nystatin(nys) biosynthetic gene clusterの報告。 nysB: Type I PKS @Nystatin PKS(module 1 and 2) --- [PMID: 23659177](2013) KR domainによる2-methyl-3-ketoacyl-ACP基質の還元と共に起こる2-methyl基の異性化について調査した報告。 NysKR1, RifKR7, RifKR10はどれも(2S,3S)-2-methyl-3-hydroxypentanoyl-ACPを立体特異的に産生し、2-methyl基の異性化が起こっている。この異性化はACP domainの構造には関係がなく、3-keto基還元の前に起こる。 RifKR7, RifKR10は、NysKR1などその他の(2S,3S)配置をもたらすKR domainsで保存されているTrp and Hisが、Phe and Serで置換されている。 --- [PMID:24161343](2013) abstract 同位体交換測定を用いて、特異的なPKS KR domainsが持つ内因性のepimerase活性を直接的に確認している。NysKR1も測定されている。
- nysC (Nysta_00150, AF263912 76403-109693, +): polyketide synthase. 1.1 PKS
  note: polyketide synthase
  modules and substrates: 3 malonyl-CoA; 4 malonyl-CoA; 5 malonyl-CoA; 6 malonyl-CoA; 7 malonyl-CoA; 8 malonyl-CoA
  domain order (lower case is inactive): KS - AT - DH - KR - ACP - KS - AT - DH - KR - ACP - KS - AT - DH - ER - KR - ACP - KS - AT - DH - KR - ACP - KS - AT - DH - KR - ACP - KS - AT - DH - KR - ACP
  PMID 10873841: Biosynthesis of the polyene antifungal antibiotic nystatin in Streptomyces noursei ATCC 11455: analysis of the gene cluster and deduction of the biosynthetic pathway. (Chem Biol. , 2000) Curator's comment: Nystatin(nys) biosynthetic gene clusterの報告。 nysC: Type I PKS @Nystatin PKS(modules 3-8) これで伸長されるのはnystatin aglyconeのC32-21に相当する。
- nysE (Nysta_00160, AF263912 110113-110868, +): putative type II thioesterase. type II thioesterase; 1.4 Other
  note: putative thioesterase
  PMID 10873841: Biosynthesis of the polyene antifungal antibiotic nystatin in Streptomyces noursei ATCC 11455: analysis of the gene cluster and deduction of the biosynthetic pathway. (Chem Biol. , 2000) Curator's comment: Nystatin(nys) biosynthetic gene clusterの報告。 nysE: thioesterase @release of polyketide chain from PKS Related Reference ACC Q6W5Q5 NITE FR008_00110 PmId PMID 18836004: Selective removal of aberrant extender units by a type II thioesterase for efficient FR-008/candicidin biosynthesis in Streptomyces sp. strain FR-008. (Appl Environ Microbiol. , 2008) Curator's comment: 12th(Q6W5Q5) 61%, 1e-71 Streptomyces sp. FR-008_fscTE [FR008_00110]type II thioesterase fscTEはputative type II thioesterase (TEII)をコードする。 fscTE deletionでFR-008/candicidin産生は約90%減。 type I thioesteraseを不活化させたとき、FscTEは成熟して伸長したpolyketideの放出を代償することができなかった。 FscTE and TylOのHydrolytic activitiesは、 propionyl-S-N-acetylcysteamine > methylmalonyl-S-N-acetylcysteamine acetyl-S-N-acetylcysteamine > malonyl-S-N-acetylcysteamine したがって、TEII はacyl carrier proteins(ACP)に結合するnonelongatable residuesを選択的に除去することにより、効果的なpolyketide生合成を維持することが結論付けられる。
- nysRI (Nysta_00170, AF263912 111258-114158, +): LuxR family transcriptional regulator. 4.1 transcriptional regulator
  note: transcriptional regulator
  PMID 10873841: Biosynthesis of the polyene antifungal antibiotic nystatin in Streptomyces noursei ATCC 11455: analysis of the gene cluster and deduction of the biosynthetic pathway. (Chem Biol. , 2000) PMID 14973031: In vivo analysis of the regulatory genes in the nystatin biosynthetic gene cluster of Streptomyces noursei ATCC 11455 reveals their differential control over antibiotic biosynthesis. (J Bacteriol. , 2004) Curator's comment: [PMID: 10873841](2000) Nystatin(nys) biosynthetic gene clusterの報告。 nysRI: transcriptional activator @regulation of nystatin production nysRI, nysRII and nysRIIIは、Streptomyces sp. SA-COOのcholesterol oxidase-cytochrome P450 operonの近くにあるtranscriptional regulatorsに相同である。 nystatin合成でのnysRIの関与を確かめるためsuicide vector pNRD2でnysRIを妨害するとnystatin合成はできない。nysRII and nysRIIIはnysRIのすぐ下流に同じ向きで並んでいるので、nysRI disruptionはこれらの遺伝子の転写にpolar effectを与えると考えられる。 --- [PMID: 14973031](2004) regulatory genes候補の不活化mutantにおいて、nystatin gene cluster内にあるputative promoter regionsの調節下に置いたxylE reporter gene活性を測定。不活化mutantのCross-complementation experiments。 nysRIII mutantは、nysRII自身で98%まで、nysRIVで87%まで相補できる。 nysRI, II, IIIがないとnysRIV promoterには作用がない。 NysRI, II, III IVは効率的なnystatin産生のために不可欠である。
- nysRII (Nysta_00180, AF263912 114182-117043, +): LuxR family transcriptional regulator. 4.1 transcriptional regulator
- nysRIII (Nysta_00190, AF263912 117033-119816, +): LuxR family transcriptional regulator. 4.1 transcriptional regulator
  note: transcriptional regulator
  PMID 10873841: Biosynthesis of the polyene antifungal antibiotic nystatin in Streptomyces noursei ATCC 11455: analysis of the gene cluster and deduction of the biosynthetic pathway. (Chem Biol. , 2000) PMID 14973031: In vivo analysis of the regulatory genes in the nystatin biosynthetic gene cluster of Streptomyces noursei ATCC 11455 reveals their differential control over antibiotic biosynthesis. (J Bacteriol. , 2004) Curator's comment: [PMID: 10873841](2000) Nystatin(nys) biosynthetic gene clusterの報告。 nysRIII: transcriptional activator @regulation of nystatin production nysRI, nysRII and nysRIIIは、Streptomyces sp. SA-COOのcholesterol oxidase-cytochrome P450 operonの近くにあるtranscriptional regulatorsに相同である。 --- [PMID: 14973031](2004) regulatory genes候補の不活化mutantにおいて、nystatin gene cluster内にあるputative promoter regionsの調節下に置いたxylE reporter gene活性を測定。不活化mutantのCross-complementation experiments。 nysRIII mutantは、nysRII自身で98%まで、nysRIVで87%まで相補できる。 nysRI, II, IIIがないとnysRIV promoterには作用がない。 NysRI, II, III IVは効率的なnystatin産生のために不可欠である。
- nysRIV (Nysta_00200, AF263912 120268-120900, +): LuxR family transcriptional regulator. 4.1 transcriptional regulator
  note: putative transcriptional regulator
  PMID 10873841: Biosynthesis of the polyene antifungal antibiotic nystatin in Streptomyces noursei ATCC 11455: analysis of the gene cluster and deduction of the biosynthetic pathway. (Chem Biol. , 2000) PMID 14973031: In vivo analysis of the regulatory genes in the nystatin biosynthetic gene cluster of Streptomyces noursei ATCC 11455 reveals their differential control over antibiotic biosynthesis. (J Bacteriol. , 2004) Curator's comment: [PMID: 10873841](2000) Nystatin(nys) biosynthetic gene clusterの報告。 ORF4: transcriptional activator @regulation ORF4はresponse regulator typeのtranscriptional activatorsに似ている。 nystatin合成の調節に関与するのかも。 --- [PMID: 14973031](2004) regulatory genes候補の不活化mutantにおいて、nystatin gene cluster内にあるputative promoter regionsの調節下に置いたxylE reporter gene活性を測定。不活化mutantのCross-complementation experiments。 nysRIII mutantは、nysRII自身で98%まで、nysRIVで87%まで相補できる。 nysRI, II, IIIがないとnysRIV promoterには作用がない。 NysRI, II, III IVは効率的なnystatin産生のために不可欠である。
- Nysta_00210 (AF263912 121589-122350, +): putative transcriptional regulator. 5.1 general function
  note: putative repressor
  PMID 10873841: Biosynthesis of the polyene antifungal antibiotic nystatin in Streptomyces noursei ATCC 11455: analysis of the gene cluster and deduction of the biosynthetic pathway. (Chem Biol. , 2000) PMID 14973031: In vivo analysis of the regulatory genes in the nystatin biosynthetic gene cluster of Streptomyces noursei ATCC 11455 reveals their differential control over antibiotic biosynthesis. (J Bacteriol. , 2004) Curator's comment: [PMID: 10873841](2000) Nystatin(nys) biosynthetic gene clusterの報告。 ORF3: transcriptional repressor @regulation ORF3はDeoR familyのtranscriptional repressorsにかなりの相同性がある。 nystatin合成の調節に関与するのかも。 --- [PMID: 14973031](2004) ORF3, ORF2は不活化してもnystatin生合成に影響しなかったので、直接的な調節はしないと示唆される。 Related Reference ACC P0ACL0 PmId PMID 8955387: Repressor for the sn-glycerol 3-phosphate regulon of Escherichia coli K-12: primary structure and identification of the DNA-binding domain. (J Bacteriol. , 1996) PMID 3045764: Nucleotide sequence of the glpR gene encoding the repressor for the glycerol-3-phosphate regulon of Escherichia coli K12. (Nucleic Acids Res. , 1988) Curator's comment: 352nd(P0ACL0) 31%, 3e-23 E.coli_glpR Glycerol-3-phosphate regulon repressor glpEGR operonのrepressorとして特徴づけ。 DNA結合能などみている。 DeoR familyに属するとも示している。
- Nysta_00220 (AF263912 123468-122404, -): putative transcriptional regulator. 5.1 general function

PKS Type: TypeI modular
Starter Unit: acetyl-CoA
Chain Length: 19
Sugar Unit: mycosamine
Classification: Polyene Macrolide
Activity: Antifungal
Composition: A1: C47H75NO17, Nystatin

References
Biosynthesis of the polyene antifungal antibiotic nystatin in Streptomyces noursei ATCC 11455: analysis of the gene cluster and deduction of the biosynthetic pathway. Brautaset T, Sekurova ON, Sletta H, Ellingsen TE, StrLm AR, Valla S, Zotchev SB. Chem Biol. 7 (2000) 395-403, PMID 10873841
In vivo analysis of the regulatory genes in the nystatin biosynthetic gene cluster of Streptomyces noursei ATCC 11455 reveals their differential control over antibiotic biosynthesis. Sekurova ON, Brautaset T, Sletta H, Borgos SE, Jakobsen M OM, Ellingsen TE, Strom AR, Valla S, Zotchev SB. J Bacteriol. 186 (2004) 1345-54, PMID 14973031
An unexpected role for the putative 4'-phosphopantetheinyl transferase-encoding gene nysF in the regulation of nystatin biosynthesis in Streptomyces noursei ATCC 11455. Volokhan O, Sletta H, Sekurova ON, Ellingsen TE, Zotchev SB. FEMS Microbiol Lett. 249 (2005) 57-64, PMID 15990252
Nystatin biosynthesis and transport: nysH and nysG genes encoding a putative ABC transporter system in Streptomyces noursei ATCC 11455 are required for efficient conversion of 10-deoxynystatin to nystatin. Sletta H, Borgos SE, Bruheim P, Sekurova ON, Grasdalen H, Aune R, Ellingsen TE, Zotchev SB. Antimicrob Agents Chemother. 49 (2005) 4576-83, PMID 16251298
Characterization of the P450 monooxygenase NysL, responsible for C-10 hydroxylation during biosynthesis of the polyene macrolide antibiotic nystatin in Streptomyces noursei. Volokhan O, Sletta H, Ellingsen TE, Zotchev SB. Appl Environ Microbiol. 72 (2006) 2514-9, PMID 16597951
Analysis of the mycosamine biosynthesis and attachment genes in the nystatin biosynthetic gene cluster of Streptomyces noursei ATCC 11455. Nedal A, Sletta H, Brautaset T, Borgos SE, Sekurova ON, Ellingsen TE, Zotchev SB. Appl Environ Microbiol. 73 (2007) 7400-7, PMID 17905880
The in vitro characterization of polyene glycosyltransferases AmphDI and NysDI. Zhang C, Moretti R, Jiang J, Thorson JS. Chembiochem. 9 (2008) 2506-14, PMID 18798210
New nystatin-related antifungal polyene macrolides with altered polyol region generated via biosynthetic engineering of Streptomyces noursei. Brautaset T, Sletta H, Degnes KF, Sekurova ON, Bakke I, Volokhan O, Andreassen T, Ellingsen TE, Zotchev SB. Appl Environ Microbiol. 77 (2011) 6636-43, PMID 21764946
Initiation of polyene macrolide biosynthesis: interplay between polyketide synthase domains and modules as revealed via domain swapping, mutagenesis, and heterologous complementation. Heia S, Borgos SE, Sletta H, Escudero L, Seco EM, Malpartida F, Ellingsen TE, Zotchev SB. Appl Environ Microbiol. 77 (2011) 6982-90, PMID 21821762
In vivo investigation of the substrate recognition capability and activity affecting amino acid residues of glycosyltransferase FscMI in the biosynthesis of candicidin. Lei X, Kong L, Zhang C, Liu Q, Yao F, Zhang W, Deng Z, You D. Mol Biosyst. 9 (2013) 422-30, PMID 23324745
Stereochemistry of reductions catalyzed by methyl-epimerizing ketoreductase domains of polyketide synthases. You YO, Khosla C, Cane DE. J Am Chem Soc. 135 (2013) 7406-9, PMID 23659177
Coupled methyl group epimerization and reduction by polyketide synthase ketoreductase domains. Ketoreductase-catalyzed equilibrium isotope exchange. Garg A, Khosla C, Cane DE. J Am Chem Soc. 135 (2013) 16324-7, PMID 24161343